Pathway figure: Signal pathways of cartilage degradation during OA pathogenesis and progression
Paper: Inhibition effect of Caragana sinica root extracts on Osteoarthritis through MAPKs, NF-κB signaling pathway. Ga-Yul Min, et al. Int J Med Sci. 2021;18(4):861-872. PMC7807197, F9
Text mining of the figure suggests these Homo sapiens genes: IL1B, MAPK14, MAPK3, MAPK8, MAPK11, MAPK13, MAPK12, MAPK1, MAPK9, MAPK10, NFKBIA, NFKB1, NFKB2, REL, RELA, RELB
